Organism: Debaryomyces hansenii (strain ATCC 36239 / CBS 767 / BCRC 21394 / JCM 1990 / NBRC 0083 / IGC 2968) (Yeast) (Torulaspora hansenii)

Member: Phosphatidylethanolamine N-methyltransferase, gene CHO2 (DEHA2A12936g), UniProt Q6BY28, EC 2.1.1.17
  a 1,2-diacyl-sn-glycero-3-phosphoethanolamine + S-adenosyl-L-methionine = a 1,2-diacyl-sn-glycero-3-phospho-N-methylethanolamine + S-adenosyl-L-homocysteine + H(+) [RHEA:11164]
  Location: Endoplasmic reticulum membrane; Multi-pass membrane protein
  Evidence for the pathway: by sequence model

Pathway: phosphatidylcholine biosynthesis (phospholipid metabolism) in Debaryomyces hansenii (strain ATCC 36239 / CBS 767 / BCRC 21394 / JCM 1990 / NBRC 0083 / IGC 2968) (Yeast) (Torulaspora hansenii).
